Relations of Homo sapiens CXCL17 in Comparative Toxicogenomics Database, through Pathway Commons

CXCL17 is affected by Lactic Acid [PMID 30851411]; aflatoxin B1 [PMID 27153756, 30157460]; benzo[a]pyrene [PMID 27901495]; calcitriol [PMID 26485663]; nickel atom [PMID 24768652, 25583101]; propanal [PMID 26079696].